Relations of Homo sapiens CDKL2 in Comparative Toxicogenomics Database, through Pathway Commons

CDKL2 is affected by aflatoxin B1 [PMID 27153756]; benzo[a]pyrene [PMID 27901495]; cisplatin [PMID 27392435]; entinostat [PMID 26272509, 27188386]; lead(0) [PMID 28903495]; nickel atom [PMID 12540486, 24768652, 25583101]; nickel sulfate [PMID 22714537]; potassium chromate [PMID 22714537]; sodium arsenite [PMID 34032870]; sunitinib [PMID 31533062]; temozolomide [PMID 31758290]; valproic acid [PMID 19101580, 23179753, 25979313, 28001369].